Reaction: 9,10-epoxystearate hydrolase
KEGG reaction R09465

## Equation
9,10-Epoxystearate + H2O <=> 9,10-Dihydroxystearate

## Compounds
H2O (C00001, H2O)
9,10-Epoxystearate (C19418, C18H34O3)
9,10-Dihydroxystearate (C19622, C18H36O4)

## Substrate-product pairs
9,10-Epoxystearate / 9,10-Dihydroxystearate (RC01757)

## Pathways
Cutin, suberine and wax biosynthesis (map00073)

## Enzymes
(EC 3.3.2.-)

## Comment
fatty acid epoxide hydrolase
